Curated chemical-gene interactions, Comparative Toxicogenomics Database
Organism: Homo sapiens

The compound results in decreased expression of protein:
- BIRC2, BIRC3, XIAP (PMID 21442130)
- MET (PMID 25971889)
- TOP2A (PMID 17089011)

The compound results in decreased phosphorylation of protein:
- FOXO1, GSK3A, GSK3B (PMID 21442130)

The compound results in increased activity of protein:
- CASP9 (PMID 21442130)

The compound results in increased expression of mRNA:
- DDIT3 (PMID 17283163)

The compound results in increased phosphorylation of protein:
- EIF2A (PMID 17283163)

The compound results in decreased activity of protein:
- FASN (PMID 21442130)

Interactions in context:
- [the compound co-treated with Cisplatin] results in increased cleavage of and results in decreased expression of CASP3 protein (PMID 21442130)
- [the compound co-treated with Cisplatin] results in increased cleavage of and results in increased activity of CASP3 protein (PMID 21442130)
- the compound results in increased cleavage of and results in increased activity of CASP3 protein (PMID 21442130)
- [the compound co-treated with Cisplatin] results in increased activity of CASP9 protein (PMID 21442130)
- the compound binds to and results in decreased activity of FASN protein (PMID 17847090)
- [the compound co-treated with Cisplatin] results in decreased expression of FASN protein (PMID 21442130)
- [the compound results in decreased activity of FASN protein] which results in increased susceptibility to Cisplatin (PMID 21442130)
- [the compound co-treated with Thapsigargin] results in increased expression of PPP1R15A mRNA (PMID 17283163)

Effects on cell and tissue processes:
- the compound inhibits the reaction [A2M protein modified form results in increased cell population proliferation], in Prostate, Cell Line, Tumor (PMID 25720493)
- the compound inhibits the reaction [INS protein results in increased cell population proliferation], in Prostate, Cell Line, Tumor (PMID 25720493)
- the compound inhibits the reaction [INS protein results in increased cholesterol biosynthetic process], in Prostate, Cell Line, Tumor (PMID 25720493)
- the compound inhibits the reaction [A2M protein modified form results in increased cholesterol metabolic process], in Prostate, Cell Line, Tumor (PMID 25720493)
- the compound inhibits the reaction [INS1 protein results in increased cholesterol metabolic process], in Prostate, Cell Line, Tumor (PMID 25720493)
- the compound inhibits the reaction [A2M protein modified form results in increased DNA biosynthetic process], in Prostate, Cell Line, Tumor (PMID 25720493)
- the compound inhibits the reaction [INS protein results in increased DNA biosynthetic process], in Prostate, Cell Line, Tumor (PMID 25720493)
- the compound inhibits the reaction [A2M protein modified form results in increased lipid biosynthetic process], in Prostate, Cell Line, Tumor (PMID 25720493)
- the compound inhibits the reaction [INS protein results in increased lipid biosynthetic process], in Prostate, Cell Line, Tumor (PMID 25720493)
- the compound inhibits the reaction [A2M protein modified form results in increased phosphatidylcholine biosynthetic process], in Prostate, Cell Line, Tumor (PMID 25720493)
- the compound inhibits the reaction [INS protein results in increased phosphatidylcholine biosynthetic process], in Prostate, Cell Line, Tumor (PMID 25720493)
- the compound inhibits the reaction [A2M protein modified form results in increased translation], in Prostate, Cell Line, Tumor (PMID 25720493)
- the compound inhibits the reaction [INS protein results in increased translation], in Prostate, Cell Line, Tumor (PMID 25720493)
- the compound inhibits the reaction [A2M protein modified form results in increased triglyceride biosynthetic process], in Prostate, Cell Line, Tumor (PMID 25720493)
- the compound inhibits the reaction [INS protein results in increased triglyceride biosynthetic process], in Prostate, Cell Line, Tumor (PMID 25720493)

Compound: 4-methylene-2-octyl-5-oxofuran-3-carboxylic acid (MeSH C406734)
